Candidate Homo sapiens genes, from OCR of the figure and alias matching: EGFR, GRB2, RAF1, APC, GSK3B, CTNNB1, RXRA

Caption: The three main pathways that regulate the expression of syncytin-1 are the classical Wnt/β-catenin signaling pathway, the cAMP signaling pathway, and the MAPK signaling pathway. Among them, the Wnt/β-catenin signaling pathway promotes the upregulation of syncytin-1 expression. The cAMP signaling pathway influences syncytin-1 expression by modifying GCM1. The MAPK signaling pathway, together with other pathways, plays a synergistic role in regulating syncytin-1 expression
Paper: The influence of cell-cell fusion on cancer heterogeneity and its promise for targeted treatments. Kairui Liu, et al. Cell Oncol (Dordr). 2026 Feb;49(1). PMC12783322, F2
Pathway figure: Three main pathways that regulate the expression of syncytin-1 are the classical Wnt/Beta-catenin signaling pathway, the cAMP signaling pathway, and the MAPK signaling pathway
